YNCJ0013C (SGD:S000006538)
Organism: Saccharomyces cerevisiae S288C
Type: Gene Ontology causal activity model

Annotated activities:
- YNCJ0013C acts in translational elongation [curator inference: PMID 9023104]
- YNCJ0013C has triplet codon-amino acid adaptor activity [match to sequence model: PMID 9023104]
Other statements:
- YNCJ0013C (located in cytosol) [curator inference: PMID 9023104]